Relations of Homo sapiens GLTP in Comparative Toxicogenomics Database, through Pathway Commons
Pathway Commons computed the links between genes from records about chemicals. Many just mean that two genes share a chemical or a treatment in the cited papers.

GLTP has its state changed by ABCC1 [PMID 12018890, 23052202, 26598702]; AQP9 [PMID 15336539, 16968895, 19100828, 23563754, 25953102, 26598702]; CSF3 [PMID 22940758, 26598702]; SLC2A1 [PMID 17064664, 26598702].
GLTP is affected by 17beta-estradiol [PMID 20660070]; Arsenic [PMID 21291286]; Arsenic Trioxide [PMID 20458559, 26598702]; aflatoxin B1 [PMID 22100608, 27153756]; benzo[a]pyrene [PMID 27901495]; bisphenol A [PMID 31601247]; cisplatin [PMID 27392435]; cyclosporin A [PMID 25562108]; doxorubicin [PMID 29803840]; ethyl methanesulfonate [PMID 23649840]; formaldehyde [PMID 23649840]; fulvestrant [PMID 31601247]; ivermectin [PMID 32959892]; methyl methanesulfonate [PMID 23649840]; progesterone [PMID 20660070]; sunitinib [PMID 31533062]; valproic acid [PMID 19101580, 25979313].